a-Linolenic acid (ALA) pathway

Organism: Plasmodium falciparum 3D7
Source: Malaria Parasite Metabolic Pathways (MPMP)

Category: Biochemistry > Lipid metabolism

Roles in the map and the genes that fill them:
- acetyl-CoA acyltransferase (EC 2.3.1.9): PF3D7_1450900 (acetyl-CoA acetyltransferase, putative)
- jasmonate O-methyltransferase (EC 2.1.1.141): PF3D7_1343000 (phosphoethanolamine N-methyltransferase)
- linoleate 13S-lipoxygenase (EC 1.13.11.12): PF3D7_1407000 (LCCL domain-containing protein)
- MPF2 (EC 1.3.3.6): PF3D7_0527000 (DNA replication licensing factor MCM3, putative)
- OPCL1 (EC 6.2.1.3): PF3D7_0619500 (acyl-CoA synthetase)
- patatin-like phospholipase A2 (EC 3.1.1.4): PF3D7_0924000 (patatin-like phospholipase, putative)
- phospholipase DDHD1 (EC 3.1.1.32): PF3D7_0814400 (phospholipase DDHD1, putative)
